Target: RBM5
Organism: Homo sapiens
Identifier: P52756
Protein name: RNA-binding protein 5

Regulation collected from pathway and interaction resources:
AR (Androgen receptor) regulates transcription of RBM5 [HTRIdb; PMID 20610535]
hsa-miR-938 targets the mRNA of RBM5 [miRTarBase; PMID 31498514]
FaS-aS1 acts on RBM5 [ncRDeathDB; PMID 24811343]
lust acts on RBM5 [ncRDeathDB; PMID 19559772]
Binding partners, no direction known: DHX15 [HINT, IntAct, Lit-BM-17; PMID 22569250, 24304693, 22365833]; LRIF1 [HPRD, SPIKE; PMID 16169070]; MLYCD [HINT, HuRI, IntAct; PMID 33961781, 32296183]; PRPF19 [HINT, IntAct, Lit-BM-17; PMID 22569250, 22365833]

Intercellular roles and location: intracellular